Relations of Homo sapiens CSNK1A1P1 in Comparative Toxicogenomics Database, through Pathway Commons

CSNK1A1P1 is affected by Lactic Acid [PMID 30851411]; Resveratrol [PMID 23557933]; aristolochic acid A [PMID 33212167]; butanal [PMID 30002397]; heptanal [PMID 30002397]; hexanal [PMID 30002397]; nonanal [PMID 30002397]; octanal [PMID 30002397]; pentanal [PMID 30002397]; perfluorohexanesulfonic acid [PMID 25812627]; perfluorooctane-1-sulfonic acid [PMID 25812627]; perfluorooctanoic acid [PMID 25812627]; propanal [PMID 30002397].